DSN1 (Homo sapiens): relations recorded in PhosphoSitePlus

DSN1 has its phosphorylation controlled by AURKB [PMID 18640974, 20068231, 20471944, 20860994, 21712546, 21844210 and 17 more]; CDK1 [PMID 19691289, 20068231, 20860994, 21712546, 21857030, 21983960 and 10 more].
DSN1 has its state changed by CDK1 [PMID 19691289, 20068231, 20860994, 21712546, 21857030, 21878504 and 12 more].